Relations of Homo sapiens MAB21L3 in Comparative Toxicogenomics Database, through Pathway Commons
Gene-to-gene relations here were derived automatically, often by joining two papers through a shared chemical. They need not mean that one gene acts on the other.

MAB21L3 has its state changed by CXCL8 [PMID 25435355, 28238931]; HSPA1A [PMID 25435355, 31730894].
MAB21L3 is affected by 2-palmitoylglycerol [PMID 37199045]; aflatoxin B1 [PMID 21641981]; avobenzone [PMID 31016361]; benzo[a]pyrene [PMID 21632981, 21871943, 23735875, 25435355, 27901495, 30157460 and 1 more]; birabresib [PMID 35486664]; cadmium atom [PMID 24376830, 35301059]; cisplatin [PMID 27594783]; cyclosporin A [PMID 20106945, 21632981, 25562108, 27989131]; diuron [PMID 35967413]; ethyl methanesulfonate [PMID 23649840]; leflunomide [PMID 28988120]; sodium arsenite [PMID 34032870]; tebuconazole [PMID 30458266]; tris(2-butoxyethyl) phosphate [PMID 29024780].